# MFS transporter, SP family, major inositol transporter
KEGG ortholog K06609
Symbol: iolT

Functional classification:
  KEGG Orthology (KO) > Brite Hierarchies > Protein families: signaling and cellular processes > Transporters
  Transporters > Major facilitator superfamily (MFS) > Sugar transporters > Sugar porter (SP) family

Genes in model organisms:
  Bacillus subtilis subsp. subtilis 168: iolT, yncC

Cross-references:
  COG: COG0477
  TC: 2.A.1.1.26

References:
  Yoshida K et al. Identification of two myo-inositol transporter genes of Bacillus subtilis. J Bacteriol 184:983-91 (2002) PMID:11807058
